Death receptors and the extrinsic pathway of apoptosis
Apoptosis and Necrosis in the Liver. Maria Eugenia Guicciardi, et al. Compr Physiol. ;3(2):10.1002/cphy.c120020. PMC3867948, Figure 4

The death receptors and the extrinsic pathway of apoptosis. Binding of a death ligand to its cognate receptor results in the recruitment of adaptor proteins, such as Fas-associated protein with death domain and Tumor necrosis factor receptor 1-associated death domain protein (TRADD), and procaspases 8 and/or 10, to form a multiprotein receptor complex named death inducing signaling complex (DISC). This complex provides a platform for caspase 8 and 10 to undergo autoactivation. In type I cells, active caspase 8/10 directly activate caspase 3, an effector caspase, whereas in type II cells, caspase 8 (and, perhaps, caspase 10) cleaves the BH3-only protein Bid to generate truncated Bid (tBid). tBid, in turn, cooperates with Bax or Bak to induce mitochondrial outer membrane permeabilization and to initiate the mitochondrial pathway of apoptosis (see for details).

Candidate Homo sapiens genes, from OCR of the figure and alias matching: FAS, FADD, TRADD, BID
